mini-ykkC regulon
Burkholderia glumae BGR1, RegPrecise 3

Biological process: Multidrug resistance
Regulator family: RF01068
Regulog: mini-ykkC - Burkholderia
Regulator type: RNA regulatory element
Size: 1 genes in 1 operons
Method: comparative genomics reconstruction; positions are relative to the first gene's start codon

Regulated operons:
Operon ykkC
  Element: CGAACCGGGACGACC... at -70 (score 40.7)
  ykkC (bglu_1g26230): Quaternary ammonium compound-resistance protein sugE
